Reaction: ubiquinone-8 (MNXM1368798) + (S)-lactate (MNXM1371363) = ubiquinol-8 (MNXM191) + pyruvate (MNXM23)
Mass and charge balanced.
Compounds:
- ubiquinone-8 (MNXM1368798; chebi:61683), C49H74O4, charge 0, SMILES COC1=C(OC)C(=O)C(C/C=C(\C)CC/C=C(\C)CC/C=C(\C)CC/C=C(\C)CC/C=C(\C)CC/C=C(\C)CC/C=C(\C)CCC=C(C)C)=C(C)C1=O
- (S)-lactate (MNXM1371363; chebi:16651), C3H5O3, charge -1, SMILES C[C@H](O)C(=O)[O-]
- ubiquinol-8 (MNXM191; chebi:61682), C49H76O4, charge 0, SMILES COC1=C(O)C(C)=C(C/C=C(\C)CC/C=C(\C)CC/C=C(\C)CC/C=C(\C)CC/C=C(\C)CC/C=C(\C)CC/C=C(\C)CCC=C(C)C)C(O)=C1OC
- pyruvate (MNXM23; chebi:15361), C3H3O3, charge -1, SMILES CC(=O)C(=O)[O-]

The same reaction in each source database:
- BiGG: Pyruvate + Ubiquinol-8 = L-Lactate + Ubiquinone-8
- ModelSEED: L-Lactate + Ubiquinone-8 = Pyruvate + Ubiquinol-8
- ModelSEED: L-Lactate + Ubiquinone-8 = Pyruvate + ubiquinol(8)
- VMH: Ubiquinone-8 + L-lactate => Pyruvate + Ubiquinol-8

Names: L-Lactate dehydrogenase (ubiquinone); lactate oxidation; L-LACTDEHYDROGFMN-RXN.c.chlamyexp.CPD-9956_UBIQUINONE-8; L-LACTDEHYDROGFMN-RXN.c.sorghumexp.UBIQUINOL-8_UBIQUINONE-8; L-lactate dehydrogenase (cytochrome)
EC numbers: 1.1.2.3 (L-lactate dehydrogenase (cytochrome))
Source identifiers: BiGG L_LACD2, ModelSEED rxn08792, ModelSEED rxn38847, VMH L_LACD2
MetaNetX MNXR101273
